Reaction: H2O + VSYGSTLQAGLRKMA <-> AGLRKMA + VSYGSTLQ (SABIO-RK)

Human coronavirus 229E: SARS coronavirus main proteinase (EC 3.4.22.69), rep (P0C6X1), 1a (P0C6U2). Source: Synthesis, crystal structure, structure- activity relationships, and antiviral activity of a potent SARS coronavirus 3CL protease inhibitor (PMID 16884309).
  - H2O + VSYGSTLQAGLRKMA => VSYGSTLQ + AGLRKMA; inhibited by Benzyl N-[(2S)-1-[[(2S)-3-cyclohexyl-1-oxo-1-[[(2S)-1-oxo-3-(2-oxopyrrolidin-3-yl)propan-2-yl]amino]propan-2-yl]amino]-3-[(2-methylpropan-2-yl)oxy]-1-oxobutan-2-yl]carbamate; rate law Inhibition; recombinant; pH 7.5, 25 °C; concentration(unknown compound) 7.5e-08 M, Ki(Benzyl N-[(2S)-1-[[(2S)-3-cyclohexyl-1-oxo-1-[[(2S)-1-oxo-3-(2-oxopyrrolidin-3-yl)propan-2-yl]amino]propan-2-yl]amino]-3-[(2-methylpropan-2-yl)oxy]-1-oxobutan-2-yl]carbamate) 6.8e-08 M